A KEGG ortholog group

Functional classification
  KEGG Orthology (KO) > Brite Hierarchies > Protein families: genetic information processing > Transcription factors
  Transcription factors > Eukaryotic type > Basic leucine zipper (bZIP) > Plant bZIP factors

Name of this ortholog: bZIP transcription factor 17/28/49
KEGG ortholog K25783
Symbol: BZIP17_28_49

Genes in model organisms
  Arabidopsis thaliana (thale cress): BZIP17, BZIP28, BZIP49
  Oryza sativa japonica (Japanese rice): BZIP39, BZIP60

References
  Liu JX et al. Salt stress responses in Arabidopsis utilize a signal transduction pathway related to endoplasmic reticulum stress signaling. Plant J 51:897-909 (2007) PMID:17662035
